MNXR203314: reaction in the MetaNetX namespace

Reaction: L-aspartate (MNXM1364497) + O-phospho-L-threonine (MNXM1492) = N(3)-1,2-dicarboxyethyl-diaminobutanoate (MNXM1410648) + H(+) (MNXM1) + phosphate (MNXM9)
Mass and charge balanced.

The same reaction in each source database:
- Rhea 81187: O-phospho-L-threonine + L-aspartate = N(3)-1,2-dicarboxyethyl-diaminobutanoate + phosphate + H(+)
